2,6-Diamino-4-hydroxy-5-(N-methyl)formamidopyrimidine (cpd02891) in ModelSEED biochemistry

formula C6H9N5O2, charge 0, mass 183.0; SMILES CN(C=O)c1c(N)nc(N)[nH]c1=O; InChIKey CGWDNAFNQOBSCK-UHFFFAOYSA-N

Synonyms: N-(2,4-diamino-6-hydroxypyrimidin-5-yl)-N-methylformamide

KEGG C04744; MetaCyc CPD-16491

Formed in:
- H2O + DNA-containing-diamino-hydro-formamidops <=> 2,6-Diamino-4-hydroxy-5-(N-methyl)formamidopyrimidine + DNA-containing-a-Apyrimidinic-Sites (rxn43097, EC 3.2.2.23)
- H2O + DNA-containing-diamino-hydro-formamidops <=> 2 H+ + 2,6-Diamino-4-hydroxy-5-(N-methyl)formamidopyrimidine + 5-Phospho-terminated-DNAs + 4-keto-2-pentenal + 3-Prime-Phosphate-Terminated-DNAs (rxn60515)